# C1y-C8x:O2x-*:C1y+C2y-C8y+C8y; C1y-C8y:*-*:C1y+C2y+O2x-C8x+C8y+O1a; O2x-O1a:C1y-*:C1y-C8y
KEGG reaction class RC01766 (atom-type changes at the reaction centre, the different atoms and the matched atoms)

Substrate-product pairs
  4-Bromocatechol / 4-Bromophenol-2,3-epoxide

Reactions
  4-Bromophenol-2,3-epoxide <=> 4-Bromocatechol (R07076)

Pathways
  Metabolism of xenobiotics by cytochrome P450 (rn00980)
